Organism: Homo sapiens

Regulation collected from pathway and interaction resources:
- CDK1 (Cyclin-dependent kinase 1) acts on [this gene product] [HPRD, PhosphoSite, REACH, Sparser, dbPTM, iPTMnet, phosphoELM; PMID 15525677, 18220336, 18669648, 2171679]
- EGFR (Epidermal growth factor receptor) activates (majority of sources) or inhibits [this gene product] [CA1, Cui2007, HPRD, HPRD-phos, PhosphoPoint, PhosphoSite, SIGNOR, Wang, dbPTM, iPTMnet, phosphoELM; PMID 1647028, 2171679]
- PRKCA (Protein kinase C alpha type) acts on [this gene product] [PhosphoSite; PMID 21542582, 2171679]
- PRKCB (Protein kinase C beta type) acts on [this gene product] [HPRD, HPRD-phos, PhosphoPoint, PhosphoSite, iPTMnet; PMID 15611095, 20068231]
- CASK (Peripheral plasma membrane protein CASK) acts on [this gene product] [HPRD, Lit-BM-17, PhosphoPoint, SPIKE, Wang; PMID 9660868]
- Signalling regulators without a cited paper, each activates [this gene product]: CSN1S1 [Wang]
- FOXP3 (Forkhead box protein P3) regulates transcription of [this gene product] [HTRIdb; PMID 20554955]
- Phosphorylation at Thr60 by CDK1 [PhosphoSite, REACH, Sparser, dbPTM; PMID 15525677, 2171679]
- Phosphorylation at Ser312 by PRKCB [HPRD, KEA, PhosphoSite; PMID 15611095]; PRKCA [PhosphoSite]
- Phosphorylation at Ser331 by PRKCA [PhosphoSite]
- Phosphorylation at Ser369 by PRKCB [KEA; PMID 15611095]
- Phosphorylation at Tyr418 by EGFR [HPRD, KEA, PhosphoSite; PMID 1647028]
- Phosphorylation at Tyr437 by EGFR [HPRD, KEA; PMID 1647028]
- Phosphorylation at Ser486 by PRKCB [KEA; PMID 15611095]
- Phosphorylation at Ser521 by PRKCB [HPRD, PhosphoSite; PMID 15611095]
- Phosphorylation at Ser542 by PRKCB [HPRD; PMID 15611095, 20068231]
- Phosphorylation at Ser543 by PRKCB [HPRD, KEA; PMID 15611095, 20068231]
- Phosphorylation at Ser578 by PRKCB [HPRD, KEA, PhosphoSite; PMID 15611095, 20068231]
- Phosphorylation at Tyr660 by EGFR [HPRD, KEA, PhosphoSite, SIGNOR, dbPTM, phosphoELM; PMID 1647028, 2171679]
- Phosphorylation at Ser679 by CDK1 [PhosphoSite]
- Phosphorylation at Ser712 by CDK1 [HPRD, PhosphoSite, REACH, Sparser, dbPTM, phosphoELM; PMID 15525677, 18220336, 18669648, 2171679]
- Binding partners, no direction known: CLNS1A [HINT, HPRD, MPPI; PMID 35271311, 9694734]; CPAP [HPRD, Lit-BM-17, SPIKE; PMID 11003675, 16713569]; EIF3G [HPRD, InnateDB, Lit-BM-17, SPIKE; PMID 10887144, 16189514]; [this gene product] [HINT, InnateDB; PMID 11017195, 16881872]; KPNA2 [HPRD, SPIKE; PMID 10359596, 16189514]; SMAD3 [HPRD, SPIKE; PMID 15527767]; SPTBN2 [CA1, Cui2007, Wang; PMID 1647028, 3121803]; TJP2 [HPRD, Lit-BM-17, Wang; PMID 10874042]; U2AF1 [HPRD, SPIKE; PMID 9645944, 16189514]; YWHAG [HINT, IntAct, SPIKE; PMID 17353931, 33961781, 35271311, 36931259, 17145710]

Intercellular roles and location: intracellular, intracellular intercellular related, receptor

Target: EPB41
Identifier: P11171
Protein name: Protein 4.1